KLRG1
Organism: Homo sapiens
Identifier: Q96E93
Protein name: Killer cell lectin-like receptor subfamily G member 1

Regulation collected from pathway and interaction resources:
CDH1 (Cadherin-1) acts on KLRG1 [CellChatDB, CellPhoneDB, CellTalkDB, Fantom5, HINT, ICELLNET, STRING, connectomeDB2020, iTALK; PMID 19604491, 16904340]
Signalling regulators without a cited paper, each activates KLRG1: FCER1A, FCER1G, LYN, MS4A2, SYK [Wang]
FOXP3 (Forkhead box protein P3) regulates transcription of KLRG1 [HTRIdb; PMID 20554955]
Binding partners, no direction known: LEPROTL1 [HPRD, HuRI, IntAct, SPIKE; PMID 16189514, 32296183]

Intercellular roles and location: adhesion, cell adhesion, cell surface, extracellular, intracellular, plasma membrane, plasma membrane transmembrane, receptor, transmembrane, transmembrane predicted